A compound

## Properties
  Formula: C23H35NOS
  Exact mass: 373.2439
  Mol weight: 373.60
  Type: PKNRP
  Organism: Lyngbya majuscula
  Gene: 3-4 curF [UP:Q6DNE7]; 5 curG [UP:Q6DNE6]; 6 curH [UP:Q6DNE5]; 7 curI [UP:Q6DNE4]; 8 curJ [UP:Q6DNE3]; 9 curK [UP:Q6DNE2]; 10 curL [UP:Q6DNE1]; 11 curM [UP:Q6DNE0]

The compound described above: Curacin A
KEGG compound C11689

## Cross-references
  CAS: 155233-30-0
  PubChem: 13854
  KNApSAcK: C00027627
  NIKKAJI: J583.536D
